MNXR151920: 2,3-dihydroxybenzenesulfonate 2,3-dioxygenase

Reaction: 3 H(+) + sulfite + (2E,4Z)-2-hydroxyhexa-2,4-dienedioate = 2,3-dihydroxybenzenesulfonate + O2 + H2O
Mass and charge balanced.
Compounds:
- H(+) (MNXM1; mnx:PROTON), H, charge 1, SMILES [H+]
- sulfite (MNXM726339; chebi:17359), O3S, charge -2, SMILES O=S([O-])[O-]
- (2E,4Z)-2-hydroxyhexa-2,4-dienedioate (MNXM730246; chebi:64016), C6H4O5, charge -2, SMILES O=C([O-])/C=C\C=C(\O)C(=O)[O-]
- 2,3-dihydroxybenzenesulfonate (MNXM2772; chebi:33565), C6H5O5S, charge -1, SMILES O=S(=O)([O-])C1=C(O)C(O)=CC=C1
- O2 (MNXM735438; chebi:15379), O2, charge 0, SMILES O=O
- H2O (WATER; mnx:WATER), H2O, charge 0, SMILES [H]O[H]
EC numbers: 1.13.11.2 (catechol 2,3-dioxygenase)

The same reaction in each source database:
- KEGG R07795 (2,3-dihydroxybenzenesulfonate 2,3-dioxygenase): 3-Sulfocatechol + Oxygen + H2O <=> 2-Hydroxymuconate + Sulfite
- ModelSEED rxn07602 (2,3-dihydroxybenzenesulfonate 2,3-dioxygenase; R07795): H2O + O2 + 3-Sulfocatechol = 2 H+ + Sulfite + 2-Hydroxymuconate
